Curated chemical-gene interactions, Comparative Toxicogenomics Database
Organism: Xenopus laevis

The compound results in increased expression of mRNA:
- ARID3A.S, ATP1B2, ETHE1.L, HIGD1A.L, HIGD1A.S, PCK1.L (PMID 29628076)
- KLF9.L (PMID 35172007)

Interactions in context:
- Mifepristone inhibits the reaction [the compound results in increased expression of ARID3A.S mRNA] (PMID 29628076)
- Mifepristone inhibits the reaction [the compound results in increased expression of ATP1B2 mRNA] (PMID 29628076)
- Mifepristone inhibits the reaction [the compound results in increased expression of ETHE1.L mRNA] (PMID 29628076)
- Mifepristone inhibits the reaction [the compound results in increased expression of HIGD1A.L mRNA] (PMID 29628076)
- Mifepristone inhibits the reaction [the compound results in increased expression of HIGD1A.S mRNA] (PMID 29628076)
- [the compound co-treated with Tetrachlorodibenzodioxin] results in increased expression of KLF9.L mRNA (PMID 35172007)
- [Triiodothyronine co-treated with Tetrachlorodibenzodioxin co-treated with the compound] results in increased expression of KLF9.L mRNA (PMID 35172007)
- Mifepristone inhibits the reaction [the compound results in increased expression of PCK1.L mRNA] (PMID 29628076)

Compound: Corticosterone (MeSH D003345)
